# The African Swine Fever Virus B117L Viroporin (B117L Viroporin) Family (TC 1.A.135)

Transporter Classification Database family. Class 1: Channels/Pores; subclass 1.A: α-Type Channels.

The African Swine Fever Virus B117L Viroporin (B117L Viroporin) Family African Swine Fever Virus (ASFV) protein B117L is endowed with low-pH-dependent membrane permeabilizing activity. ASFV is causing a devastating pandemic in domestic and wild swine in Central Europe to East Asia, resulting in economic losses. The virus contains a large double-stranded DNA genome that contains more than 150 genes, most with no experimentally characterized function. Gladue et al. 2023 evaluated the function of the product of gene B117L, a 115-amino-acid integral membrane protein transcribed at late times during the virus replication cycle and showing no homology to any previously published protein. Hydrophobicity distribution of B117L revealed a single TMS. It is an ER protein. Intracellular localization of various B117L constructs also displayed a pattern for the formation of organized smooth ER (OSER) structures compatible with the presence of a single TMS with a cytoplasmic carboxy terminus. Using partially overlapping peptides, the B117L transmembrane helix has the capacity to establish spores and ion channels in membranes at low pH. Evolutionary analyses showed high conservation of the TMS during the evolution of the B117L gene, indicating that the integrity of this domain is preserved. A viroporin-like role for B117L in ASFV entry was suggested.